plixorafenib
Type: synthetic organic

Targets:
1. B-Raf proto-oncogene, serine/threonine kinase [BRAF] (inhibitor, inhibition; pIC50 7.8; human; PMID 26466569)
2. Raf-1 proto-oncogene, serine/threonine kinase [RAF1] (inhibitor, inhibition; pIC50 7.6; human; PMID 26466569)